KLHL26: innate immunity interactions
Curated in InnateDB. Organism: Homo sapiens.

CUL3 physically associates with KLHL26 (physical association). anti tag coimmunoprecipitation, epithelial cell, embryonic kidney cell line, PMID 21145461